OptFlux repository model iOD907: Propanoate metabolism and beta-Alanine metabolism
Organism: Kluyveromyces lactis NRRL Y-1140
2 reactions and 2 genes.

1. R03158 C4 (3-Hydroxypropanoate+CoA<=>3-Hydroxypropionyl-CoA+H2O) (00389), EC 3.1.2.4
   C00010 CoA + C01013 3-Hydroxypropanoate <=> C05668 3-Hydroxypropionyl-CoA + C00001 H2O  (mitochondrial)
   Genes: EHD3_KLULA_KLLA0F18678g

2. R00908 C3 (beta-Alanine+2-Oxoglutarate<=>3-Oxopropanoate+L-Glutamate) (00988), EC 2.6.1.19, 2.6.1.55
   C00026 2-Oxoglutarate + C00099 beta-Alanine <=> C00025 L-Glutamate + C00222 3-Oxopropanoate  (cytoplasmic)
   Genes: UGA1_KLULA_KLLA0F20548g